Poly(ADP-ribose) glycohydrolase ARH3 (gene ADPRHL2, UniProt Q9NX46, HMDBP02546, locus 1p34.3); also called ADP-ribosylhydrolase 3, [Protein ADP-ribosylarginine] hydrolase-like protein 2

Organism: Homo sapiens
EC: 3.5.1.-, 3.2.1.143, 3.2.2.-
Location: Nucleus; Cytoplasm
General function: Posttranslational modification, protein turnover, chaperones
Specific function: Poly(ADP-ribose) synthesized after DNA damage is only present transiently and is rapidly degraded by poly(ADP-ribose) glycohydrolase. Poly(ADP-ribose) metabolism may be required for maintenance of the normal function of neuronal cells. Generates ADP-ribose from poly-(ADP-ribose), but does not hydrolyze ADP- ribose-arginine, -cysteine, -diphthamide, or -asparagine bonds
Domains: ADP_ribosyl_GH (PF03747)

Associated metabolites:
Magnesium; ADP

References:
PMID 14702039, PMID 15489334, PMID 16710414, PMID 12070318, PMID 16278211, PMID 17015823